propionyl-coenzyme A
Mus musculus, Comparative Toxicogenomics Database, MeSH C009061

Effects on cell and tissue processes:
- [Dietary Fats affects acyl-CoA metabolic process] which results in decreased abundance of propionyl-coenzyme A, in Liver (PMID 28077572)
- [Dietary Fats affects acyl-CoA metabolic process] which results in decreased abundance of propionyl-coenzyme A, in Adipose Tissue, White (PMID 28077572)
